5'-Phospho-ribosyl-4-(N-succino-carboxamide)-5-amino-imidazole = 5'-Phospho-ribosyl-4-carboxamido-5-amino-imidazole + Fumaric acid ( Purine nucleotides and Nucleosides metabolism )
Source: INOH, through Pathway Commons. Organism: Homo sapiens.
These relations were computed from reaction records, so a cited paper may support only one of the underlying steps. Where INOH names a whole class, such as kinases, every member is listed, tested or not.

Binary relations derived from the pathway's reactions:
Each of Fumaric acid, SAICAR, AICA ribonucleotide is consumed under control of ADSL.
Each of Fumaric acid, AICA ribonucleotide is used to produce SAICAR.
SAICAR is used to produce AICA ribonucleotide, Fumaric acid.
ADSL controls production of AICA ribonucleotide, Fumaric acid, SAICAR.
Fumaric acid reacts with AICA ribonucleotide.

Genes (1): ADSL
Small molecules (3): AICA ribonucleotide; Fumaric acid; SAICAR